MNXR170670: exo-poly-alpha-digalacturonosidase

Reaction: [(1->4)-alpha-D-galacturonosyl](n) (MNXM1088916) + H2O (WATER) = [(1->4)-alpha-D-galacturonosyl](n-2) (MNXM1088933) + alpha-D-GalpA-(1->4)-alpha-D-GalpA(2-) (MNXM50671)
Not balanced or not checked.
Compounds:
- [(1->4)-alpha-D-galacturonosyl](n) (MNXM1088916; rheaP:14570)
- H2O (WATER; mnx:WATER), H2O, charge 0, SMILES [H]O[H]
- [(1->4)-alpha-D-galacturonosyl](n-2) (MNXM1088933; rheaP:14734)
- alpha-D-GalpA-(1->4)-alpha-D-GalpA(2-) (MNXM50671; chebi:39473), C12H16O13, charge -2, SMILES O=C([O-])[C@H]1O[C@H](O[C@@H]2[C@H](O)[C@@H](O)[C@@H](O)O[C@@H]2C(=O)[O-])[C@H](O)[C@@H](O)[C@H]1O
EC numbers: 3.2.1.82 (exo-poly-alpha-digalacturonosidase)

The same reaction in each source database:
- Rhea 56232: [(1->4)-alpha-D-galacturonosyl](n) + H2O = alpha-D-galacturonosyl-(1->4)-D-galacturonate + [(1->4)-alpha-D-galacturonosyl](n-2)
